Text mining of the figure suggests these Homo sapiens genes: MAPK1, MAP2K1, MAPK3, MAP2K2

Caption: The putative signaling model of SWAP-70-374-dependent transformation is shown. So far, only the role of the ERK1/2 pathway in regulation of contact inhibition is known: there should be at least one more signaling pathway responsible for fast growth of the cells.
Paper: A Mutant of SWAP-70, a Phosphatidylinositoltrisphosphate Binding Protein, Transforms Mouse Embryo Fibroblasts, Which Is Inhibited by Sanguinarine. Yasuhisa Fukui, et al. PLoS One. 2010;5(12):e14180. PMC2996291, F9
Pathway figure: A Mutant of SWAP-70, a Phosphatidylinositoltrisphosphate Binding Protein, Transforms Mouse Embryo Fibroblasts, Which Is Inhibited by Sanguinarine
